Irak3 (MGI:MGI:1921164)
Organism: Mus musculus
Type: Gene Ontology causal activity model

Annotated activities:
- Irak3 acts causally upstream of or within interleukin-1-mediated signaling pathway [PMID 12054681]
- Irak3 acts causally upstream of or within regulation of apoptotic process [PMID 12819136]
- Irak3 acts causally upstream of or within apoptotic process [PMID 12819136]
- Irak3 acts causally upstream of or within positive regulation of canonical NF-kappaB signal transduction [PMID 12054681]
- Irak3 acts causally upstream of or within protein autophosphorylation [PMID 12054681]
- Irak3 has protein kinase activity [PMID 12054681]